3,6-Nonadienal
KEGG compound C16323

Properties
* Formula: C9H14O
* Exact mass: 138.1045
* Mol weight: 138.21

Reactions
* 9(S)-HPOT <=> 9-Oxononanoic acid + 3,6-Nonadienal (R07868)

Pathways
* alpha-Linolenic acid metabolism (map00592)
* Biosynthesis of secondary metabolites (map01110)

Cross-references
* PubChem: 47205631
* NIKKAJI: J53.070K
